Pathway: 4-amino-4-deoxy-alpha-L-arabinose undecaprenyl phosphate biosynthesis
Organism: Salmonella paratyphi C (strain RKS4594)

Class: Glycolipid biosynthesis

Sub-pathway: 4-amino-4-deoxy-alpha-L-arabinose undecaprenyl phosphate from UDP-4-deoxy-4-formamido-beta-L-arabinose and undecaprenyl phosphate
Step 1 of 2: Undecaprenyl-phosphate 4-deoxy-4-formamido-L-arabinose transferase, gene arnC (SPC_1413), UniProt C0Q070, EC 2.4.2.53
  UDP-4-deoxy-4-formamido-beta-L-arabinose + di-trans,octa-cis-undecaprenyl phosphate = 4-deoxy-4-formamido-alpha-L-arabinopyranosyl di-trans,octa-cis-undecaprenyl phosphate + UDP [RHEA:27722]
  Location: Cell inner membrane; Multi-pass membrane protein
  Function: Catalyzes the transfer of 4-deoxy-4-formamido-L-arabinose from UDP to undecaprenyl phosphate. The modified arabinose is attached to lipid A and is required for resistance to polymyxin and cationic antimicrobial peptides.
  Evidence for the pathway: by sequence model
Step 2 of 2: Probable 4-deoxy-4-formamido-L-arabinose-phosphoundecaprenol deformylase ArnD, gene arnD (SPC_1411), UniProt C0Q068, EC 3.5.1.n3
  4-deoxy-4-formamido-alpha-L-arabinopyranosyl di-trans,octa-cis-undecaprenyl phosphate + H2O = 4-amino-4-deoxy-alpha-L-arabinopyranosyl di-trans,octa-cis-undecaprenyl phosphate + formate [RHEA:27734]
  Function: Catalyzes the deformylation of 4-deoxy-4-formamido-L-arabinose-phosphoundecaprenol to 4-amino-4-deoxy-L-arabinose-phosphoundecaprenol. The modified arabinose is attached to lipid A and is required for resistance to polymyxin and cationic antimicrobial peptides.
  Evidence for the pathway: by sequence model
